24-hydroxycholesterol
Danio rerio, Comparative Toxicogenomics Database, MeSH C044563

Effects on cell and tissue processes:
- 24-hydroxycholesterol inhibits the reaction [triphenyl phosphate results in increased pericardium morphogenesis], in Embryo, Nonmammalian, Pericardium (PMID 29529285)
